Target: GABRA6
Organism: Homo sapiens
Identifier: Q16445
Protein name: Gamma-aminobutyric acid receptor subunit alpha-6

Regulation collected from pathway and interaction resources:
- PCDH19 (Protocadherin-19) activates GABRA6 [SIGNOR; PMID 29360992]
- Signalling regulators without a cited paper, each activates GABRA6: UBA1, UBE2A, UBE3A [Wang]
- REST (RE1-silencing transcription factor) represses transcription of GABRA6 [ExTRI, NTNU.Curated; PMID 21270437]

Intercellular roles and location: cell surface, extracellular, ion channel, plasma membrane, receptor, transmembrane, transporter